rssA
Serratia marcescens, iPTMnet

Note: the organism is that of the substrates

Substrates (phosphorylation sites) (1):
- rssA (patatin-like phospholipase RssA): H248 (UniProt); PMID 16077114
